Glutamine synthetase (GLN1, YPR035W, UniProt P32288); also called GS, Glutamate--ammonia ligase

Organism: Saccharomyces cerevisiae S288C
EC: 6.3.1.2
Location: Cytoplasm
General function: Involved in glutamate-ammonia ligase activity
Specific function: ATP + L-glutamate + NH(3) = ADP + phosphate + L-glutamine

Reactions
Ammonia + L-Glutamic acid + Adenosine triphosphate => L-Glutamine + ADP + phosphate
Adenosine triphosphate + L-Glutamic acid + Ammonium => phosphate + L-Glutamine + hydron + ADP

Pathways
Nitrogen metabolism (PW002504); Alanine, aspartate and glutamate metabolism (ec00250); Arginine and proline metabolism (ec00330); Nitrogen metabolism (ec00910)

Metabolites
L-Glutamine; Ammonia; Adenosine triphosphate; L-Glutamic acid; Ammonium; hydron; phosphate; ADP

Gene Ontology
Function: acid-ammonia (or amide) ligase activity; ammonia ligase activity; glutamate-ammonia ligase activity; catalytic activity; ligase activity; ligase activity, forming carbon-nitrogen bonds
Process: glutamine family amino acid metabolic process; glutamine metabolic process; glutamine biosynthetic process; metabolic process; nitrogen compound metabolic process; cellular metabolic process; cellular amino acid and derivative metabolic process; cellular amino acid metabolic process

References
PMID 1347768, PMID 9169875, PMID 2891705, PMID 9298649, PMID 14562106, PMID 12872131, PMID 14557538